hsa-miR-513a-5p
Homo sapiens, miRTarBase

Content: experimentally tested microRNA to target interactions; genes are those of the organism named

Repressed targets with strong evidence (9):
- NEDD4L (NEDD4 like E3 ubiquitin protein ligase): Luciferase reporter assay, Microarray, qRT-PCR, Western blotting (site UUCUCCAAGCUUGUGUCCUGUGAA); PMID 31805126
- HK2 (hexokinase 2): Luciferase reporter assay, Western blotting, qRT-PCR; PMID 32537015
- DR1 (down-regulator of transcription 1): Luciferase reporter assay, qRT-PCR, Western blot; PMID 24252134
- UCA1 (urothelial cancer associated 1): Luciferase reporter assay, Western blotting, qRT-PCR; PMID 31702387
- GNG13 (G protein subunit gamma 13): Luciferase reporter assay, qRT-PCR, Western blot; PMID 24252134
- VEGFC (vascular endothelial growth factor C): Luciferase reporter assay, Western blotting, qRT-PCR, in vitro cullelar assays, In situ hybridization, Flow cytometry, in vivo gain/loss-of-function experiments (site GGAAAAUGUGCCUGUGAA); PMID 36617735
- CD274 (CD274 molecule): Luciferase reporter assay, Western blot (site GGCUCAUCGACGCCUGUGAC, GGCUCAUCGACGCCUtgGAC); PMID 19155478
- BTG3 (BTG anti-proliferation factor 3): Luciferase reporter assay, qRT-PCR, Western blot; PMID 24252134
- STMN1 (stathmin 1): Luciferase reporter assay, Western blotting, qRT-PCR; PMID 31702387

Weak evidence from HITS-CLIP, PMID 19536157 (10):
- NUDT21 (nudix hydrolase 21)
- RGS6 (regulator of G protein signaling 6)
- PNKD (PNKD metallo-beta-lactamase domain containing)
- IFNAR2 (interferon alpha and beta receptor subunit 2)
- FBXO46 (F-box protein 46)
- TGOLN2 (trans-golgi network protein 2)
- ANKS1A (ankyrin repeat and sterile alpha motif domain containing 1A)
- TMCO5A (transmembrane and coiled-coil domains 5A)
- CFDP1 (chromatin remodeling protein CFDP1)
- BAG2 (BAG cochaperone 2)

Weak evidence from HITS-CLIP, PMID 21572407 (1):
- DYNC2LI1 (dynein cytoplasmic 2 light intermediate chain 1)

Weak evidence from HITS-CLIP, PMID 22927820 (1):
- HMGN5 (high mobility group nucleosome binding domain 5)

Weak evidence from HITS-CLIP, PMID 23313552 (6):
ANP32B ISCA2 KHSRP MITF RUNX1 SLC25A44

Weak evidence from HITS-CLIP, PMID 23706177 (1):
- OLR1 (oxidized low density lipoprotein receptor 1)

Weak evidence from HITS-CLIP, PMID 23824327 (16):
WNT9B SPIB HRK KCTD12 SMAD4 ZNF175 UBXN11 SERBP1 RBBP5 KCNK5 SLC6A17 NR2F2 SLC25A25 ZNF106 SLC26A2 MAPK1

Weak evidence from HITS-CLIP, PMID 24906430 (1):
- HS6ST3 (heparan sulfate 6-O-sulfotransferase 3)

Weak evidence from HITS-CLIP, PMID 27418678 (2):
SEMA6D, UGT2B11

Weak evidence from PAR-CLIP, PMID 20371350 (14):
FOXJ3, ALDOA, SLC7A2, PKNOX1, ID4, AKIRIN1, MAP1B, ZBTB18, PAIP2, SETD1B, ABHD17C, TMEM254, RBM12B, USP25

Weak evidence from PAR-CLIP, PMID 21572407 (12):
- PPIC (peptidylprolyl isomerase C)
- RGPD4 (RANBP2 like and GRIP domain containing 4)
- LIFR (LIF receptor subunit alpha)
- EN2 (engrailed homeobox 2)
- DCAF7 (DDB1 and CUL4 associated factor 7)
- HOXD11 (homeobox D11)
- WDR77 (WD repeat domain 77)
- NR1D2 (nuclear receptor subfamily 1 group D member 2)
- NPTN (neuroplastin)
- CCNK (cyclin K)
- EIF5A2 (eukaryotic translation initiation factor 5A2)
- ADORA2B (adenosine A2b receptor)

Weak evidence from PAR-CLIP, PMID 22012620 (9):
BMAL1, KRTAP13-2, METTL8, PROX2, RNF152, TIGD2, TOMM40L, YIPF4, ZFHX3

Weak evidence from PAR-CLIP, PMID 22100165 (1):
MED30

Weak evidence from PAR-CLIP, PMID 22291592 (1):
ZBTB20

Weak evidence from PAR-CLIP, PMID 23446348 (6):
H2AC18 GTF2IRD2 H2AC19 HOXA10 TMBIM6 ZFP36

Weak evidence from PAR-CLIP, PMID 23592263 (93):
AK2, ALG9, ANKRD40, AP1G1, APPBP2, ARL6IP1, BDNF-AS, BUB3, CCND1, CELF1, CEP162, CILK1, CRY2, CSRP2, CTNND1, CYP1B1, DAZAP2, DDT, DYRK3, EFHD2, ELOVL1, ERC1, FAM217B, FHL2, FNDC3A,
GNPNAT1, GPAM, GPIHBP1, GSE1, HAT1, HMGN1, IGDCC4, ITSN2, KLHDC3, LFNG, LIN54, LONRF1, MAMLD1, MANEA, MIER3, MIGA2, MKLN1, MKNK2, MRPS14, NAA20, NCBP2, NDUFC2-KCTD14, NECAB3, NECAP1, NLK,
NLRP2, NOLC1, NRAS, NUFIP2, OSBPL10, OTUD4, PDHX, PDIA5, PEG10, PIGO, PLA2G2D, PPIF, PRELP, PSPC1, RAB14, RAP1B, RIMOC1, RREB1, RUSF1, SFXN1, SFXN4, SNRNP27, SPATA13, SUCO, TARDBP,
TCIM, TGFBR3, TIMCC, TMEM91, TNPO1, TNRC6B, TOR2A, TRUB2, TXNDC5, UBXN7, UGCG, USP46, WDCP, ZBTB38, ZNF148, ZNF384, ZNF618, ZNF800

Weak evidence from PAR-CLIP, PMID 24398324 (12):
UBE2D1, ZNF460, PLAGL2, LRATD2, NRBP1, BTG2, ARL5B, AP3B2, PISD, TSPYL1, ADD1, CHEK2

Weak evidence from PAR-CLIP, PMID 26701625 (12):
- ADGRL1 (adhesion G protein-coupled receptor L1)
- CAPN15 (calpain 15)
- COL18A1 (collagen type XVIII alpha 1 chain)
- COPZ1 (coat protein complex I subunit zeta 1)
- ECE1 (endothelin converting enzyme 1)
- FOSL1 (FOS like 1, AP-1 transcription factor subunit)
- HOXC11 (homeobox C11)
- KLHL21 (kelch like family member 21)
- SLC16A1 (solute carrier family 16 member 1)
- SNCG (synuclein gamma)
- UHMK1 (U2AF homology motif kinase 1)
- VPS26B (VPS26 retromer complex component B)

Weak evidence from PAR-CLIP, PMID 27292025 (5):
ERCC1, GIPC1, MACC1, RPL41, DUSP9
